Organism: Homo sapiens

Complexes listed under this subunit:
[this subunit] x2 [PDB; PDB:5uzb, PDB:4fz5, PDB:9fqm]

Subunit: TIRAP